Organism: Pseudomonas aeruginosa PAO1
Location: Cytoplasmic
General function: metabolic process
Specific function: transferase activity, transferring glycosyl groups

Protein: hypothetical protein (PA2609)